homeza (ZFIN:ZDB-GENE-030616-592)
GO-CAM causal activity model. Organism: Danio rerio.

Annotated activities:
- homeza has DNA binding [PMID 12925734]
Other statements:
- homeza (located in nucleus) [PMID 12925734]